Mercuric Chloride
Gobiocypris rarus, Comparative Toxicogenomics Database, MeSH D008627

Mercuric Chloride results in increased expression of mRNA:
- CRH, TG, THRA, THRB (PMID 25064382)
